Reaction: 1-Acyl-sn-glycero-3-phosphocholine + acyldolichol = di-trans,poly-cis-dolichol + phosphatidylcholine(1+)
Not balanced or not checked.

The same reaction in each source database:
- KEGG: Phosphatidylcholine + Dolichol <=> Acyldolichol + 1-Acyl-sn-glycero-3-phosphocholine

Names: 3-sn-phosphatidylcholine:dolichol O-acyltransferase; phosphatidylcholine--dolichol O-acyltransferase
EC numbers: 2.3.1.83 (phosphatidylcholine--dolichol O-acyltransferase)
Source identifiers: KEGG R04227
MetaNetX MNXR148611
